MNXR130259: butyrate--acetoacetate CoA-transferase

Reaction: 3-sulfanylpropanoate + acetoacetyl-CoA = 3-Mercaptopropionyl-CoA + acetoacetate
Not balanced or not checked.
Compounds:
- 3-sulfanylpropanoate (MNXM10054; chebi:86386), C3H5O2S, charge -1, SMILES O=C([O-])CCS
- acetoacetyl-CoA (MNXM1103802; chebi:57286), C25H36N7O18P3S, charge -4, SMILES CC(=O)CC(=O)SCCNC(=O)CCNC(=O)[C@H](O)C(C)(C)COP(=O)([O-])OP(=O)([O-])OC[C@H]1O[C@@H](N2C=NC3=C2N=CN=C3N)[C@H](O)[C@@H]1OP(=O)([O-])[O-]
- 3-Mercaptopropionyl-CoA (MNXM166191; sabiorkM:26221)
- acetoacetate (MNXM729595; chebi:13705), C4H5O3, charge -1, SMILES CC(=O)CC(=O)[O-]
EC numbers: 2.8.3.9 (butyrate--acetoacetate CoA-transferase)

The same reaction in each source database:
- SABIO-RK 11108: Acetoacetyl-CoA + 3-Mercaptopropionate = Acetoacetate + 3-Mercaptopropionyl-CoA
